IMP biosynthesis via de novo pathway in Vigna aconitifolia (Moth bean) (Phaseolus aconitifolius)

Class: Purine metabolism

Sub-pathway: 5-amino-1-(5-phospho-D-ribosyl)imidazole-4-carboxylate from 5-amino-1-(5-phospho-D-ribosyl)imidazole (carboxylase route)
Step 1 of 1: Phosphoribosylaminoimidazole carboxylase, chloroplastic, gene PURKE, UniProt P55195, EC 4.1.1.21
  5-amino-1-(5-phospho-D-ribosyl)imidazole-4-carboxylate + H(+) = 5-amino-1-(5-phospho-beta-D-ribosyl)imidazole + CO2 [RHEA:10792]
  Location: Plastid, chloroplast

Sub-pathway: 5-amino-1-(5-phospho-D-ribosyl)imidazole-4-carboxamide from 5-amino-1-(5-phospho-D-ribosyl)imidazole-4-carboxylate
Step 1 of 2: Phosphoribosylaminoimidazole-succinocarboxamide synthase, chloroplastic, gene PUR7, UniProt Q07463, EC 6.3.2.6
  5-amino-1-(5-phospho-D-ribosyl)imidazole-4-carboxylate + L-aspartate + ATP = (2S)-2-[5-amino-1-(5-phospho-beta-D-ribosyl)imidazole-4-carboxamido]succinate + ADP + phosphate + 2 H(+) [RHEA:22628]
  Location: Plastid, chloroplast

Sub-pathway: N(1)-(5-phospho-D-ribosyl)glycinamide from 5-phospho-alpha-D-ribose 1-diphosphate
Step 1 of 2: Amidophosphoribosyltransferase, chloroplastic, gene PUR1, UniProt P52419, EC 2.4.2.14
  5-phospho-beta-D-ribosylamine + L-glutamate + diphosphate = 5-phospho-alpha-D-ribose 1-diphosphate + L-glutamine + H2O [RHEA:14905]
  Cofactors: Mg(2+), [4Fe-4S] cluster
  Location: Plastid, chloroplast
